PGM2: pathway-derived functional interactions
Reactome functional interaction network. Organism: Homo sapiens.

- PGM2 is acted on by [expression control] HDAC2, USF1.